Candidate Homo sapiens genes, from OCR of the figure and alias matching: TNF, TRADD, TRAF2, TAB2, TAB1

Caption: The Imd pathway in the fruit fly and the TNF pathway in the mouse. (A) The D. melanogaster Imd signaling pathway is activated upon direct binding between PGRP-LC and meso-diaminopimelic acid (DAP)-type PG of Gram-negative bacteria and certain Gram-positive bacilli. The intracellular adaptor protein Immune deficiency (Imd) interacts with the Drosophila Fas-associated death domain (dFADD) and the Death related ced-3/Nedd2-like caspase (DREDD) that cleaves Imd, which is then activated by K63-ubiquitination. This leads to the activation of the TAK1 and TAB2 complex that in turn activates the IKK signalosome, which is composed of Immune Response Deficient 5 (IRD5) and Kenny (Key). Relish is subsequently cleaved by DREDD. As a result, the Rel DNA-binding domain is released from the C-terminal ankyrin-repeat/IκB-like domain, and translocates to the nucleus to induce transcription of antimicrobial peptide (AMP) genes, such as Diptericin. (B) In Mus musculus, TNF trimers bind and activate the transmembrane receptors R1 and R2 (TNFR1 and TNFR2) that recruit Tumor necrosis factor receptor type 1-associated DEATH domain protein (TRADD), receptor-interacting protein 1 (RIP1) and TNF receptor-associated factor 2 (TRAF2). The latter employs the Transforming Growth Factor beta (TGF-β) activated kinase 1 (TAK1) (whose activity is directly regulated by K63-linked polyubiquitination) and TAB1 and TAB2 complex to phosphorylate and activate the IKK signalosome, which phosphorylates IκB that dissociates from NF-κB. NF-κB translocates to the nucleus to induce expression of several genes that participate in inflammation and immunity.
Paper: Bacterial and fungal pattern recognition receptors in homologous innate signaling pathways of insects and mammals. Bethany A. Stokes, et al. Front Microbiol. 2015;6:19. PMC4309185, F2
Pathway figure: Imd pathway in the fruit fly and the TNF pathway in the mouse
